Naphthalene degradation in Geobacillus icigianus
Subsystem of Kulyashov2020 - Genome-Scale Metabolic Model for Geobacillus icigianus (BioModels BIOMD0000001091), a genome-scale metabolic model of Geobacillus icigianus. It holds 8 reactions and 11 genes.
The model assigns no subsystems; reactions are grouped by the KEGG pathway of their KEGG reaction, so a group may be only a fragment of its pathway.

- 3-Methylsalicylaldehyde + H2O + NAD <-> 3-Methylsalicylate + 2 H+ + NADH in the cytosol. rxn04723 (EC 1.2.1.-), encoded by EP10_17245 and KFX31171.1.
- 2-Methylnaphthalene + Fumarate -> Naphthyl-2-methyl-succinic acid in the cytosol. rxn04712 (EC 4.1.99.-), encoded by EP10_06805.
- (2-Naphthyl)methanol + NAD <-> 2-Naphthaldehyde + H+ + NADH in the cytosol. (2-naphthyl)methanol:NAD+ oxidoreductase (EC 1.1.1.1), encoded by KFX34733.1 and KFX34691.1 and KFX31005.1 and KFX31594.1 and EP10_06275 and EP10_06035 and KFX36073.1 and EP10_18160.
- 2-Naphthaldehyde + H2O + NAD <-> 2-Naphthoic acid + 2 H+ + NADH in the cytosol. rxn04737 (EC 1.2.1.-), encoded by EP10_17245 and KFX31171.1.
- Salicylaldehyde + H2O + NAD <-> 2 H+ + NADH + SALC in the cytosol. salicylaldehyde:NAD+ oxidoreductase (EC 1.2.1.-, 1.2.1.65), encoded by EP10_17245 and KFX31171.1.
- 1-Naphthalenemethanol + NAD <-> 1-Naphthaldehyde + H+ + NADH in the cytosol. 1-hydroxymethylnaphthalene:NAD+ oxidoreductase (EC 1.1.1.1), encoded by KFX34733.1 and KFX34691.1 and KFX31005.1 and KFX31594.1 and EP10_06275 and EP10_06035 and KFX36073.1 and EP10_18160.
- 1-Naphthaldehyde + H2O + NAD <-> 1-Naphthoic acid + 2 H+ + NADH in the cytosol. rxn04727 (EC 1.2.1.-), encoded by EP10_17245 and KFX31171.1.
- 4-Hydroxymethylsalicylaldehyde + H2O + NAD <-> 4-Hydroxymethylsalicylate + 2 H+ + NADH in the cytosol. rxn04744 (EC 1.2.1.-), encoded by EP10_17245 and KFX31171.1.

Genes: EP10_17245, KFX31171.1, EP10_06805, KFX34733.1, KFX34691.1, KFX31005.1, KFX31594.1, EP10_06275, EP10_06035, KFX36073.1, EP10_18160